A molecular map in Homo sapiens.

Steps:
- ATP13A2 [neuron] => misfolded (ATP13A2) [neuron] (catalysed by ATP13A2 {mutated F128L} [neuron], ATP13A2 {mutated G504R} [neuron]; PMID 22847264)
- misfolded (ATP13A2) [neuron] => (degraded) (catalysed by ERAD pathway [neuron]; PMID 22847264)
- GBA1 {mutated} [ER] => (degraded) (catalysed by ERAD pathway [neuron], UPS [neuron]; PMID 24531622, 25802027)
- GBA1 {mutated} [ER] activates unfolded protein response [ER] (PMID 23034917, 27539639)
- GBA1 {mutated} [ER] inhibits GBA1 [ER] (PMID 25802027, 27539639)
- unfolded protein response [ER] activates ER stress [ER] (PMID 27539639)
- GBA1 [ER] + SCARB2 [ER] => LIMP2:GBA1 (GBA1:SCARB2) [ER] (association; PMID 24531622)
- LIMP2:GBA1 (GBA1:SCARB2) [ER] => LIMP2:GBA1 (GBA1:SCARB2) [golgi] (transport; inhibited by protofibril (SNCA) [neuron]; catalysed by SNARE [ER]; PMID 24531622, 20392839)
- LIMP2:GBA1 (GBA1:SCARB2) [golgi] => LIMP2:GBA1 (GBA1:SCARB2) [lysosome] (transport; inhibited by protofibril (SNCA) [neuron]; PMID 24531622, 25802027, 23034917, 21700325, 25316793)
- LIMP2:GBA1 (GBA1:SCARB2) [lysosome] => SCARB2 [lysosome] + GBA1 {active} [lysosome] (dissociation; PMID 24531622)
- glucosylceramide [lysosome] => alpha-D-glucose [lysosome] + N-acylsphingosine [lysosome] (catalysed by GBA1 {active} [lysosome]; PMID 17644022)
- SNCA [lysosome] + misfolded (SNCA) [lysosome] => (degraded) (catalysed by GBA1 {active} [lysosome], CTSD (32kDa) [lysosome], chaperone-mediated autophagy [lysosome]; inhibited by glucosylceramide [lysosome]; PMID 24531622, 23079555, 25802027, 21700325)
- SNCA {dopaminoquinone} [neuron] inhibits chaperone-mediated autophagy [lysosome] (PMID 18172548)
- ubiquilin (UBQLN4:UBQLN1:UBQLN2) [neuron] => (degraded) (catalysed by chaperone-mediated autophagy [lysosome]; PMID 20529957)
- LRRK2 [lysosome] + generic substrates of CMA (GAPDH:RNASE1) [lysosome] => (degraded) (catalysed by chaperone-mediated autophagy [lysosome]; PMID 23455607)
- SNCA {L-dopaquinone} [neuron] inhibits chaperone-mediated autophagy [lysosome] (PMID 18172548)
- ER [ER] => omegasome [omegasome] (PMID 22078875)
- omegasome [omegasome] => phagophore [phagophore] (PMID 20505359)
- phagophore [phagophore] => autophagosome [autophagosome] (PMID 20959619, 21884931)
- autophagosome [autophagosome] + lysosome [lysosome] => autolysosome [autolysosome] (PMID 18710944, 20089838)
- autolysosome [autolysosome] => lysosome [lysosome] (PMID 24201109, 21772323)
- Ca2+ [ER] => Ca2+ [neuron] (transport; requires Ca2+ [neuron], Ryanodine receptor (RYR3:RYR2:RYR1) [ER], IP3 receptor (ITPR3:ITPR1:ITPR2) [ER]; PMID 23773064)
- Calpain-1 (CAPN1 {active}:CAPNS1) [neuron] => CAPN1 {active} (catalysed by Ca2+ [neuron]; PMID 24256243)
- SNCA {ubiquitinated} [neuron] => (degraded) (catalysed by UPS [neuron]; PMID 10567343)
- SNCA [lysosome] => protofibril (SNCA) [neuron] (uncertain step; modulated by glucosylceramide [lysosome]; PMID 24531622, 25802027, 21700325)
- SNCA [neuron] => SNCA {ubiquitinated} [neuron] (catalysed by PRKN [neuron]; PMID 17027339)
- SNCA [lysosome] => protofibril (SNCA) [lysosome] (catalysed by LRRK2 {mutated G2019S} [lysosome], SNCA {mutated A53T} [lysosome] and LRRK2 [lysosome]; PMID 21700325, 23455607)
- SNCA [lysosome] => SNCA [lysosome] (catalysed by LAMP2 multimer (LAMP2) [lysosome]; inhibited by SNCA {mutated A53T} [lysosome]; PMID 12719433, 23455607)
- protofibril (SNCA) [lysosome] inhibits LAMP2 multimer (LAMP2) [lysosome] (PMID 23455607)
- LRRK2 [lysosome] => LRRK2 [lysosome] (transport; catalysed by LAMP2 multimer (LAMP2) [lysosome]; PMID 23455607)
- LAMP2 multimer (LAMP2) [lysosome] activates chaperone-mediated autophagy [lysosome] (PMID 23455607)
- misfolded (SNCA) [lysosome] => misfolded (SNCA) [lysosome] (transport; catalysed by LAMP2 multimer (LAMP2) [lysosome]; PMID 23079555, 21700325)
- generic substrates of CMA (GAPDH:RNASE1) [lysosome] => generic substrates of CMA (GAPDH:RNASE1) [lysosome] (transport; catalysed by LAMP2 multimer (LAMP2) [lysosome]; PMID 23455607)
- SNCA [lysosome] => SNCA [lysosome] (uncertain step; PMID 24531622, 25802027, 21700325)
- misfolded (SNCA) [neuron] => misfolded (SNCA) [lysosome] (transport; requires HSPA8 [neuron]; inhibited by SNCA {mutated A53T} [neuron]; PMID 15333840, 22014436, 18566453)
- LRRK2 [neuron] => LRRK2 [lysosome] (catalysed by HSPA8 [neuron], generic substrates of CMA (GAPDH:RNASE1) [lysosome], activation of LRRK2 protein kinase activity [neuron]; PMID 23455607)
- SNCA [neuron] => SNCA [lysosome] (catalysed by macroautophagy [neuron], HSPA8 [neuron]; PMID 12719433, 23455607)
- LAMP2 [lysosome] => LAMP2 multimer (LAMP2) [lysosome] (inhibited by LRRK2 {mutated G2019S} [lysosome], LRRK2 [lysosome]; PMID 23455607)
- Ca2+ [lysosome] => Ca2+ [neuron] (transport; catalysed by TPCN2 [lysosome]; requires lysosomal lumen acidification [lysosome]; PMID 23773064)
- SNCA [neuron] => SNCA {phosphorylated at S129} [neuron] (catalysed by PLK2 [neuron], PLK3 [neuron]; PMID 19004816, 23983262, 20961626, 19889641)
- PLK2 [neuron] + SNCA {phosphorylated at S129} [neuron] => pSNCA129:PLK2 (PLK2:SNCA {phosphorylated at S129}) [neuron] (association; PMID 23983262)
- pSNCA129:PLK2 (PLK2:SNCA {phosphorylated at S129}) [neuron] => SNCA [lysosome] (uncertain step; PMID 23983262)
- SNCA {mutated A53T} [neuron] may inhibit macroautophagy [neuron] (PMID 23325107)
- NAADP [neuron] activates TPCN2 [lysosome] (PMID 23773064)
- TPCN2 [lysosome] inhibits lysosomal lumen acidification [lysosome] (PMID 23773064)
- CTSD (44kDa) [lysosome] => CTSD (32kDa) [lysosome] (catalysed by lysosomal lumen acidification [lysosome], ATP13A2 [lysosome]; PMID 22647602, 25855184, 23773064)
- lysosomal lumen acidification [lysosome] activates chaperone-mediated autophagy [lysosome] (PMID 22335796)
- CTSD (32kDa) [lysosome] activates PSAP [lysosome] (PMID 24531622)
- PSAP [lysosome] activates GBA1 {active} [lysosome] (PMID 24531622)
- PSEN1 [neuron] activates V-type proton ATPase (V0 subunit (ATP6V0A2:ATP6V0D2:ATP6V0B:ATP6V0D1:ATP6V0C:ATP6V0E1:ATP6V0A1:TCIRG1:ATP6V0E2):V1 subunit (ATP6V1D:ATP6V1E2:ATP6V1A:ATP6V1E1:ATP6V1G1:ATP6V1C2:ATP6V1G2:ATP6V1H:ATP6V1B2:ATP6V1B1:ATP6V1C1)) [lysosome] (PMID 23773064, 24256243)
- H+ [neuron] => H+ [lysosome] (transport; catalysed by V-type proton ATPase (V0 subunit (ATP6V0A2:ATP6V0D2:ATP6V0B:ATP6V0D1:ATP6V0C:ATP6V0E1:ATP6V0A1:TCIRG1:ATP6V0E2):V1 subunit (ATP6V1D:ATP6V1E2:ATP6V1A:ATP6V1E1:ATP6V1G1:ATP6V1C2:ATP6V1G2:ATP6V1H:ATP6V1B2:ATP6V1B1:ATP6V1C1)) [lysosome]; PMID 22335796)
- H+ [lysosome] activates lysosomal lumen acidification [lysosome] (PMID 22335796)
- generic substrates of CMA (GAPDH:RNASE1) [neuron] => generic substrates of CMA (GAPDH:RNASE1) [lysosome] (PMID 23455607)
- ubiquilin (UBQLN4:UBQLN1:UBQLN2) [neuron] inhibits phagophore membrane [phagophore] (PMID 20529957)
- LRRK2 [neuron] activates TPCN2 [lysosome] (PMID 22012985, 23773064, 24256243)
- LRRK2 {mutated G2019S} [neuron] activates activation of LRRK2 protein kinase activity [neuron] (PMID 24863040)
- rapamycin [neuron] may activate lysosome organization [neuron] (PMID 20844148, 21772323)
- lysosome organization [neuron] activates lysosome [lysosome] (PMID 20844148, 21772323)
- Mn2+ [neuron] activates ATP13A2 [neuron] (PMID 21724849)
- Mn2+ [neuron] activates neuron death [neuron] (PMID 22285144)
- ATP13A2 [neuron] activates cellular manganese ion homeostasis [neuron] (PMID 22285144)
- ATP13A2 [neuron] activates cellular nickel ion homeostasis [neuron] (PMID 22847264)
- ATP13A2 [neuron] activates protection from oxidative stress [neuron] (PMID 22847264)
- ATP13A2 [neuron] activates cellular zinc ion homeostasis [neuron] (PMID 24603074)
- cellular manganese ion homeostasis [neuron] inhibits neuron death [neuron] (PMID 22285144)
- cellular manganese ion homeostasis [neuron] modulates Mn2+ [neuron] (PMID 2285144)
- cellular nickel ion homeostasis [neuron] modulates Ni2+ [neuron] (PMID 22847264)
- cellular nickel ion homeostasis [neuron] inhibits cellular response to stress [neuron] (PMID 22847264)
- Ni2+ [neuron] inhibits cellular response to stress [neuron] (PMID 22847264)
- cellular zinc ion homeostasis [neuron] may modulate Zn2+ [neuron] (PMID 24603074)
- cellular zinc ion homeostasis [neuron] inhibits cellular response to stress [neuron] (PMID 24399444)
- Zn2+ [neuron] activates MT3 [neuron] (PMID 24334770)
- Zn2+ [neuron] activates ATP13A2 [lysosome] (PMID 24334770)
- Zn2+ [neuron] activates protofibril (SNCA) [neuron] (PMID 24334770)
- Zn2+ [neuron] => Zn2+ [lysosome] (catalysed by ATP13A2 [lysosome]; PMID 24334770, 24603074)
- Zn2+ [neuron] activates ATP13A2 [neuron] (PMID 24334770)
- MT3 [neuron] inhibits Zn2+ [neuron] (PMID 24334770)
- ATP13A2 [lysosome] activates lysosomal lumen acidification [lysosome] (PMID 22647602)
- ATP13A2 [lysosome] activates chaperone-mediated autophagy [lysosome] (PMID 22647602)
- ATP13A2 [lysosome] inhibits Zn2+ [neuron] (PMID 24334770)
- Zn2+ [lysosome] activates lysosomal lumen acidification [lysosome] (PMID 24334770)
- Zn2+ [lysosome] activates chaperone-mediated autophagy [lysosome] (PMID 24334770)

Genes: LAMP2, GAPDH, RNASE1, PLK2, SNCA, ATP6V1D, ATP6V1E2, ATP6V1A, ATP6V1E1, ATP6V1G1, ATP6V1C2, ATP6V1G2, ATP6V1H, ATP6V1B2, ATP6V1B1, ATP6V1C1, ATP6V0A2, ATP6V0D2, ATP6V0B, ATP6V0D1, ATP6V0C, ATP6V0E1, ATP6V0A1, TCIRG1, ATP6V0E2, UBQLN4, UBQLN1, UBQLN2, RYR3, RYR2, RYR1, ITPR3, ITPR1, ITPR2, CAPN1, CAPNS1, ATP13A2, GBA1, SCARB2, LRRK2, PLK3, CTSD, LAMP3, PSAP, HSPA8, MT3, TPCN2, HSPA4, PRKN, PSEN1

Small molecules and drugs: H+, Zn2+, alpha-D-glucose, N-acylsphingosine, NAADP, rapamycin, Mn2+, Ni2+, glucosylceramide, Ca2+

Outcomes and processes: cellular response to stress, macroautophagy, chaperone-mediated autophagy, ERAD pathway, cellular zinc ion homeostasis, cellular nickel ion homeostasis, lysosome organization, unfolded protein response, UPS, cellular manganese ion homeostasis, activation of LRRK2 protein kinase activity, neuron death, ER stress, lysosomal lumen acidification, protection from oxidative stress

Map: Chaperone mediated autophagy
Parkinson's Disease Map.